N-acetylmuramate degradation in Prochlorococcus marinus (strain MIT 9303)

Class: Amino-sugar metabolism

Member: N-acetylmuramic acid 6-phosphate etherase, gene murQ (P9303_15151), UniProt A2C9U9, EC 4.2.1.126
  N-acetyl-D-muramate 6-phosphate + H2O = N-acetyl-D-glucosamine 6-phosphate + (R)-lactate [RHEA:26410]
  Function: Specifically catalyzes the cleavage of the D-lactyl ether substituent of MurNAc 6-phosphate, producing GlcNAc 6-phosphate and D-lactate.
  Evidence for the pathway: by sequence model
